# Spinal Cord Injuries
Organism: Homo sapiens
Source: DisGeNet, disease

Members (8):
1. AKT1S1, AQP1, AQP4, CASP3, HIF1A, P2RX7, SOD1, VEGFA